Organism: Bacillus halodurans C-125
Source: RegPrecise 3
Regulator type: RNA regulatory element
Size: 1 genes in 1 operons
Method: comparative genomics reconstruction; positions are relative to the first gene's start codon

Regulated operons:
Operon tyrZ
  Element: ATATTGAGCGTTGAA... at -282 (score 117.2)
  tyrZ (BH3228): Tyrosyl-tRNA synthetase (EC 6.1.1.1)

Regulon: T-box(Tyr) regulon
Biological process: Amino acid metabolism
Effector: Tyr-tRNA
Regulator family: RF00230
Regulog: T-box(Tyr) - Bacillales
